Ortholog: hemolysin activation/secretion protein
KEGG ortholog K07326
Symbol: fhaC

[Pathways]
- Pertussis (map05133)

[Genes in model organisms]
- Synechocystis sp. PCC 6803: slr1661

[Cross-references]
- COG: COG2831

[References]
- Hodak H et al. Secretion signal of the filamentous haemagglutinin, a model two-partner secretion substrate. Mol Microbiol 61:368-82 (2006) PMID:16771844
- Mazar J and Cotter PA. Topology and maturation of filamentous haemagglutinin suggest a new model for two-partner secretion. Mol Microbiol 62:641-54 (2006) PMID:16999837
- de Gouw D et al. Pertussis: a matter of immune modulation. FEMS Microbiol Rev 35:441-74 (2011) PMID:21204863
